zinc hematoporphyrin
Rattus norvegicus, Comparative Toxicogenomics Database, MeSH C017802

Interactions in context:
- TSPO protein results in increased abundance of zinc hematoporphyrin (PMID 11020479)
